GDP-mannose 3,5-epimerase
EC 5.1.3.18
Class: Isomerases > Racemases and epimerases > Acting on carbohydrates and derivatives
Systematic name: GDP-alpha-D-mannose 3,5-epimerase
Also called: GME (gene name); GDP-D-mannose:GDP-L-galactose epimerase; guanosine 5'-diphosphate D-mannose:guanosine 5'-diphosphate L-galactose epimerase

Reaction:
  (1) GDP-alpha-D-mannose = GDP-beta-L-galactose
  (2) GDP-alpha-D-mannose = GDP-beta-L-gulose

Reactions in KEGG:
  GDP-mannose <=> GDP-L-galactose (R00889)
  GDP-mannose <=> GDP-L-gulose (R07672)

Substrates:
  GDP-alpha-D-mannose

Products:
  GDP-beta-L-galactose; GDP-beta-L-gulose

Pathways:
  Ascorbate and aldarate metabolism (map00053)
  Amino sugar and nucleotide sugar metabolism (map00520)
  Metabolic pathways (map01100)
  Biosynthesis of secondary metabolites (map01110)

Comment:
  The enzyme catalyses the formation of the stable intermediate GDP-beta-L-gulose as well as GDP-beta-L-galactose. The reaction proceeds by C4' oxidation of GDP-alpha-D-mannose followed by epimerization of the C5' position to give GDP-beta-L-4-dehydro-gulose. This intermediate is either reduced to give GDP-beta-L-gulose or the C3' position is epimerized to give GDP-beta-L-4-dehydro-galactose, followed by C4' reduction to yield GDP-beta-L-galactose. Both products serve as intermediates in two different variants of plant L-ascorbate biosynthesis pathways.

Orthologs:
  GDP-D-mannose 3', 5'-epimerase (GME, K10046): Arabidopsis GME

History:
  EC 5.1.3.18 created 1986, modified 2020

References:
  Hebda PA et al. The guanosine 5'-diphosphate D-mannose: guanosine 5'-diphosphate L-galactose epimerase of Chlorella pyrenoidosa. Chemical synthesis of guanosine 5'-diphosphate L-galactose and further studies of the enzyme and the reaction it catalyzes. Arch Biochem Biophys 194:496-502 (1979) PMID:443816
  Barber GA and Hebda PA. GDP-D-mannose: GDP-L-galactose epimerase from Chlorella pyrenoidosa. Methods Enzymol 83:522-5 (1982) PMID:7098948
  Wolucka BA et al. Partial purification and identification of GDP-mannose 3",5"-epimerase of Arabidopsis thaliana, a key enzyme of the plant vitamin C pathway. Proc Natl Acad Sci U S A 98:14843-8 (2001) PMID:11752432
  Major LL et al. Structure and function of GDP-mannose-3',5'-epimerase: an enzyme which performs three chemical reactions at the same active site. J Am Chem Soc 127:18309-20 (2005) PMID:16366586
  Watanabe K et al. Characterization of a GDP-D-mannose 3'',5''-epimerase from rice. Phytochemistry 67:338-46 (2006) PMID:16413588
